CO2 (part 1 of 3)
KEGG compound C00011
Also called: Carbon dioxide

Properties:
- Formula: CO2
- Exact mass: 43.9898
- Mol weight: 44.01

Reactions:
- Urea-1-carboxylate + H2O <=> 2 CO2 + 2 Ammonia (R00005, EC 3.5.1.54)
- 2-Acetolactate + CO2 <=> 2 Pyruvate (R00006, EC 2.2.1.6)
- 2 Glyoxylate <=> 2-Hydroxy-3-oxopropanoate + CO2 (R00013, EC 4.1.1.47)
- Pyruvate + Thiamin diphosphate <=> 2-(alpha-Hydroxyethyl)thiamine diphosphate + CO2 (R00014, EC 1.2.4.1, 2.2.1.6)
- D-Ribulose 1,5-bisphosphate + CO2 + H2O <=> 2 3-Phospho-D-glycerate (R00024, EC 4.1.1.39)
- 2 3-(4-Hydroxyphenyl)pyruvate + Oxygen <=> 2 4-Hydroxyphenylacetate + 2 CO2 (R00042, EC 1.2.3.13)
- Oxygen + 6-Hydroxynicotinate + Reduced acceptor <=> 2,5-Dihydroxypyridine + CO2 + Acceptor + H2O (R00047, EC 1.14.99.-)
- Urea + H2O <=> CO2 + 2 Ammonia (R00131, EC 3.5.1.5)
- Carbonic acid <=> CO2 + H2O (R00132, EC 4.2.1.1)
- Formate + NADP+ <=> CO2 + NADPH + H+ (R00134, EC 1.17.1.10)
- 2 ATP + Ammonia + CO2 + H2O <=> 2 ADP + Orthophosphate + Carbamoyl phosphate (R00149, EC 6.3.4.16)
- S-Adenosyl-L-methionine + H+ <=> S-Adenosylmethioninamine + CO2 (R00178, EC 4.1.1.50)
- Pyruvate + Orthophosphate + Oxygen <=> Acetyl phosphate + Hydrogen peroxide + CO2 (R00207, EC 1.2.3.3)
- Pyruvate + CoA + NAD+ <=> Acetyl-CoA + CO2 + NADH + H+ (R00209, EC 1.2.1.104)
- Pyruvate + CoA + NADP+ <=> Acetyl-CoA + CO2 + NADPH + H+ (R00210, EC 1.2.1.51)
- Pyruvate + CoA + Oxygen <=> Hydrogen peroxide + Acetyl-CoA + CO2 (R00211, EC 1.2.3.6)
- O-Carbamoyl-L-serine + H2O <=> Pyruvate + 2 Ammonia + CO2 (R00213, EC 4.3.1.13)
- (S)-Malate + NAD+ <=> Pyruvate + CO2 + NADH + H+ (R00214, EC 1.1.1.38, 1.1.1.39)
- (R)-Malate + NAD+ <=> Pyruvate + CO2 + NADH + H+ (R00215, EC 1.1.1.83)
- (S)-Malate + NADP+ <=> Pyruvate + CO2 + NADPH + H+ (R00216, EC 1.1.1.40)
- Oxaloacetate <=> Pyruvate + CO2 (R00217, EC 1.1.1.38, 1.1.1.40)
- Acetylenedicarboxylate + H2O <=> Pyruvate + CO2 (R00218, EC 4.1.1.78)
- Pyruvate + CO2 <=> 2-Hydroxyethylenedicarboxylate (R00219, EC 4.1.1.-)
- Pyruvate <=> Acetaldehyde + CO2 (R00224, EC 4.1.1.1)
- (S)-2-Acetolactate + CO2 <=> 2 Pyruvate (R00226, EC 2.2.1.6)
- Malonyl-CoA <=> Acetyl-CoA + CO2 (R00233, EC 4.1.1.9)
- L-Glutamate + Ammonia + CO2 <=> N-Carbamyl-L-glutamate + H2O (R00254, EC 3.5.1.87)
- L-Glutamate <=> 4-Aminobutanoate + CO2 (R00261, EC 4.1.1.15)
- 2-Oxoglutarate + CoA + NADP+ <=> Succinyl-CoA + CO2 + NADPH + H+ (R00265)
- Isocitrate + NADP+ <=> 2-Oxoglutarate + CO2 + NADPH + H+ (R00267, EC 1.1.1.42)
- Oxalosuccinate <=> 2-Oxoglutarate + CO2 (R00268, EC 1.1.1.42)
- 2-Oxoglutarate <=> Succinate semialdehyde + CO2 (R00272, EC 4.1.1.71)
- Oxalate + Oxygen <=> Hydrogen peroxide + 2 CO2 (R00273, EC 1.2.3.4)
- (S)-Lactate + Oxygen <=> Acetate + CO2 + H2O (R00319, EC 1.13.12.4)
- ATP + Oxaloacetate <=> ADP + Phosphoenolpyruvate + CO2 (R00341, EC 4.1.1.49)
- Orthophosphate + Oxaloacetate <=> H2O + Phosphoenolpyruvate + CO2 (R00345, EC 4.1.1.31)
- Diphosphate + Oxaloacetate <=> Orthophosphate + Phosphoenolpyruvate + CO2 (R00346, EC 4.1.1.38)
- Glycine + 2 Acceptor <=> Cyanide ion + CO2 + 2 Reduced acceptor + H+ (R00374, EC 1.4.99.5)
- L-Aspartate <=> L-Alanine + CO2 (R00397, EC 4.1.1.12)
- GTP + Oxaloacetate <=> GDP + Phosphoenolpyruvate + CO2 (R00431, EC 4.1.1.32)
- L-Lysine + Oxygen <=> 5-Aminopentanamide + CO2 + H2O (R00449, EC 1.13.12.2)
- meso-2,6-Diaminoheptanedioate <=> L-Lysine + CO2 (R00451, EC 4.1.1.20)
- L-Lysine <=> Cadaverine + CO2 (R00462, EC 4.1.1.18)
- (S)-Ureidoglycolate + H2O <=> Glyoxylate + 2 Ammonia + CO2 (R00469, EC 3.5.1.116)
- 2-Hydroxy-3-oxoadipate + CO2 <=> 2-Oxoglutarate + Glyoxylate (R00474, EC 2.2.1.5)
- N-Carbamoyl-L-aspartate + H2O <=> L-Aspartate + CO2 + Ammonia (R00484, EC 3.5.1.7)
- L-Aspartate <=> beta-Alanine + CO2 (R00489, EC 4.1.1.11, 4.1.1.15)
- Formate + NAD+ <=> H+ + CO2 + NADH (R00519, EC 1.17.1.9)
- Oxalate <=> Formate + CO2 (R00522, EC 4.1.1.2)
- L-Arginine + Oxygen <=> 4-Guanidinobutanamide + CO2 + H2O (R00559, EC 1.13.12.1)
- L-Arginine <=> Agmatine + CO2 (R00566, EC 4.1.1.19)
- 2-Oxoglutarate + Thiamin diphosphate <=> 3-Carboxy-1-hydroxypropyl-ThPP + CO2 (R00621, EC 1.2.4.2)
- 2-Oxo acid <=> Aldehyde + CO2 (R00636, EC 4.1.1.1)
- L-Methionine <=> 3-Methylthiopropanamine + CO2 (R00656, EC 4.1.1.57)
- L-Citrulline + H2O <=> L-Ornithine + CO2 + Ammonia (R00665, EC 3.5.1.20)
- L-Ornithine <=> Putrescine + CO2 (R00670, EC 4.1.1.17)
- L-Tryptophan + Oxygen <=> (Indol-3-yl)acetamide + CO2 + H2O (R00679, EC 1.13.12.3)
- L-Tryptophan + Oxygen <=> (Indol-3-yl)glycolaldehyde + Ammonia + CO2 (R00681, EC 1.13.99.3)
- L-Tryptophan <=> Tryptamine + CO2 (R00685, EC 4.1.1.105, 4.1.1.28)
- L-Phenylalanine + Oxygen <=> 2-Phenylacetamide + CO2 + H2O (R00690, EC 1.13.12.9)
- L-Arogenate <=> L-Phenylalanine + H2O + CO2 (R00691, EC 4.2.1.51, 4.2.1.91)
- L-Phenylalanine + Oxygen <=> 2-Phenylacetamide + CO2 (R00698, EC 1.11.1.21)
- L-Phenylalanine <=> Phenethylamine + CO2 (R00699, EC 4.1.1.28, 4.1.1.53)
- 3-Oxopropanoate + CoA + NAD+ <=> Acetyl-CoA + CO2 + NADH + H+ (R00705, EC 1.2.1.18, 1.2.1.27)
- 3-Oxopropanoate + CoA + NADP+ <=> Acetyl-CoA + CO2 + NADPH + H+ (R00706, EC 1.2.1.18)
- Isocitrate + NAD+ <=> 2-Oxoglutarate + CO2 + NADH + H+ (R00709, EC 1.1.1.286, 1.1.1.41)
- ITP + Oxaloacetate <=> IDP + Phosphoenolpyruvate + CO2 (R00726, EC 4.1.1.32)
- L-Arogenate + NAD+ <=> L-Tyrosine + CO2 + NADH + H+ (R00732, EC 1.3.1.43, 1.3.1.79)
- L-Arogenate + NADP+ <=> L-Tyrosine + CO2 + NADPH + H+ (R00733, EC 1.3.1.78, 1.3.1.79)
- L-Tyrosine <=> Tyramine + CO2 (R00736, EC 4.1.1.25, 4.1.1.28)
- (1R,6S)-1,6-Dihydroxycyclohexa-2,4-diene-1-carboxylate + NAD+ <=> Catechol + NADH + CO2 + H+ (R00813, EC 1.3.1.25)
- Salicylate + Oxygen + NADH + H+ <=> Catechol + CO2 + NAD+ + H2O (R00818, EC 1.14.13.1)
- 2,3-Dihydroxybenzoate <=> Catechol + CO2 (R00821, EC 4.1.1.46)
- 3,4-Dihydroxybenzoate <=> Catechol + CO2 (R00822, EC 4.1.1.63)
- Anthranilate + Oxygen + NADH + H+ <=> Catechol + Ammonia + CO2 + NAD+ (R00823, EC 1.14.12.1)
- Anthranilate + Oxygen + NADPH + H+ <=> Catechol + Ammonia + CO2 + NADP+ (R00825, EC 1.14.12.1)
- Succinyl-CoA + Glycine <=> 5-Aminolevulinate + CoA + CO2 (R00830, EC 2.3.1.37)
- 3-Ureidopropionate + H2O <=> beta-Alanine + CO2 + Ammonia (R00905, EC 3.5.1.6)
- Propanoyl-CoA + 6 (S)-Methylmalonyl-CoA + 6 NADPH + 6 H+ <=> 6-Deoxyerythronolide B + 7 CoA + 6 CO2 + H2O + 6 NADP+ (R00918, EC 2.3.1.94)
- 2-Methyl-3-oxopropanoate + CoA + NAD+ <=> Propanoyl-CoA + CO2 + NADH + H+ (R00922, EC 1.2.1.27)
- (S)-Methylmalonyl-CoA <=> Propanoyl-CoA + CO2 (R00923, EC 4.1.1.-)
- (S)-Methylmalonate semialdehyde + CoA + NAD+ <=> Propanoyl-CoA + CO2 + NADH + H+ (R00935, EC 1.2.1.27)
- 10-Formyltetrahydrofolate + NADP+ + H2O <=> Tetrahydrofolate + CO2 + NADPH + H+ (R00941, EC 1.5.1.6)
- Orotidine 5'-phosphate <=> UMP + CO2 (R00965, EC 4.1.1.23)
- Uracil 5-carboxylate <=> Uracil + CO2 (R00973, EC 4.1.1.66)
- 2,3-Dihydroxyindole + Oxygen <=> Anthranilate + CO2 (R00983, EC 1.13.11.23)
- Anthranilate <=> Aniline + CO2 (R00990, EC 4.1.1.24)
- 2-Oxobutanoate + Orthophosphate + Oxygen <=> Propanoyl phosphate + CO2 + Hydrogen peroxide (R00993, EC 1.2.3.-)
- 2-Oxobutanoate + CO2 + NADH + H+ <=> D-erythro-3-Methylmalate + NAD+ (R00994, EC 1.1.1.85)
- Methyloxaloacetate <=> 2-Oxobutanoate + CO2 (R00995, EC 4.1.1.112)
- 2-Chlorobenzoate + Oxygen + NADH <=> Cl- + Catechol + NAD+ + CO2 (R01033, EC 1.14.12.13)
- ATP + (R)-5-Diphosphomevalonate <=> ADP + Orthophosphate + Isopentenyl diphosphate + CO2 (R01121, EC 4.1.1.33)
- N-Carbamoylputrescine + H2O <=> Putrescine + CO2 + Ammonia (R01152, EC 3.5.1.53)
- L-Histidine <=> Histamine + CO2 (R01167, EC 4.1.1.22)
- 2 Reduced ferredoxin + Acetyl-CoA + CO2 + 2 H+ <=> 2 Oxidized ferredoxin + Pyruvate + CoA (R01196, EC 1.2.7.1, 1.2.7.11)
- 2 Reduced ferredoxin + Succinyl-CoA + CO2 + 2 H+ <=> 2 Oxidized ferredoxin + 2-Oxoglutarate + CoA (R01197, EC 1.2.7.11, 1.2.7.3)
- 2 Oxidized ferredoxin + 2-Oxobutanoate + CoA <=> 2 Reduced ferredoxin + Propanoyl-CoA + CO2 + 2 H+ (R01199, EC 1.2.7.1)
- 3-Methyl-2-oxobutanoic acid + CoA + NAD+ <=> 2-Methylpropanoyl-CoA + CO2 + NADH + H+ (R01210, EC 1.2.1.25)
- (R)-3,3-Dimethylmalate + NAD+ <=> 3-Methyl-2-oxobutanoic acid + CO2 + NADH + H+ (R01211, EC 1.1.1.84)
- Glycine + Tetrahydrofolate + NAD+ <=> 5,10-Methylenetetrahydrofolate + Ammonia + CO2 + NADH + H+ (R01221, EC 1.4.1.27)
- 4-Hydroxybenzoate <=> Phenol + CO2 (R01238, EC 4.1.1.61)
- L-Proline + 2-Oxoglutarate + Oxygen <=> Hydroxyproline + Succinate + CO2 (R01252, EC 1.14.11.2, 1.14.11.57)
- Palmitoyl-CoA + L-Serine <=> 3-Dehydrosphinganine + CoA + CO2 (R01281, EC 2.3.1.50)
- 4-Hydroxybenzoate + Oxygen + NADH + H+ <=> Hydroquinone + CO2 + NAD+ + H2O (R01297, EC 1.14.13.64)
- 4-Hydroxybenzoate + Oxygen + NADPH + H+ <=> Hydroquinone + CO2 + NADP+ + H2O (R01299, EC 1.14.13.64)
- Acetoacetate <=> Acetone + CO2 (R01366, EC 4.1.1.4)
- Phenylpyruvate + Oxygen <=> 2-Hydroxyphenylacetate + CO2 (R01372, EC 1.13.11.27)
- Prephenate <=> Phenylpyruvate + H2O + CO2 (R01373, EC 4.2.1.51, 4.2.1.91)
- Phenylpyruvate <=> Phenylacetaldehyde + CO2 (R01377, EC 4.1.1.43, 4.1.1.-)
- UDP-glucuronate <=> UDP-D-xylose + CO2 (R01384, EC 4.1.1.35)
- UDP-glucuronate <=> UDP-apiose + CO2 (R01386)
- Hydroxypyruvate + CO2 <=> Dihydroxyfumarate (R01390)
- Hydroxypyruvate <=> Glycolaldehyde + CO2 (R01393, EC 4.1.1.40)
- Thymine + 2-Oxoglutarate + Oxygen <=> 5-Hydroxymethyluracil + Succinate + CO2 (R01412, EC 1.14.11.6)
- L-Valine <=> 2-Methylpropanamine + CO2 (R01437, EC 4.1.1.14)
- 6-Phospho-D-gluconate + NADP+ <=> D-Ribulose 5-phosphate + CO2 + NADPH + H+ (R01528, EC 1.1.1.351, 1.1.1.44)
- N-Carbamoylsarcosine + H2O <=> Sarcosine + CO2 + Ammonia (R01563, EC 3.5.1.59)
- p-Coumaroyl-CoA + 3 Malonyl-CoA <=> Naringenin chalcone + 4 CoA + 3 CO2 (R01613, EC 2.3.1.74)
- 3 Malonyl-CoA + p-Coumaroyl-CoA <=> 4 CoA + Resveratrol + 4 CO2 (R01614, EC 2.3.1.95)
- 3,4-Dihydroxybenzoate + Oxygen + NADH + H+ <=> Benzene-1,2,4-triol + CO2 + NAD+ + H2O (R01629, EC 1.14.13.64, 1.13.11.-)
- 3,4-Dihydroxybenzoate + Oxygen + NADPH + H+ <=> Benzene-1,2,4-triol + CO2 + NADP+ + H2O (R01630, EC 1.14.13.64, 1.13.11.-)
- (3S,4R)-3,4-Dihydroxycyclohexa-1,5-diene-1,4-dicarboxylate + NAD+ <=> 3,4-Dihydroxybenzoate + CO2 + NADH + H+ (R01633, EC 1.3.1.53)
- 3,4-Dihydroxyphthalate <=> 3,4-Dihydroxybenzoate + CO2 (R01634, EC 4.1.1.69)
- 4,5-Dihydroxyphthalate <=> 3,4-Dihydroxybenzoate + CO2 (R01635, EC 4.1.1.55)
- 2-(Acetamidomethylene)succinate + 2 H2O <=> Acetate + Succinate semialdehyde + Ammonia + CO2 (R01649, EC 3.5.1.29)
- 4-Methyl-2-oxopentanoate + CoA + NAD+ <=> 3-Methylbutanoyl-CoA + CO2 + NADH + H+ (R01651, EC 1.2.1.25)
- 4-Methyl-2-oxopentanoate + CO2 <=> (2S)-2-Isopropyl-3-oxosuccinate (R01652, EC 1.1.1.85)
- L-Cysteate <=> Taurine + CO2 (R01682, EC 4.1.1.122, 4.1.1.15)
- Pyruvate + Enzyme N6-(lipoyl)lysine <=> [Dihydrolipoyllysine-residue acetyltransferase] S-acetyldihydrolipoyllysine + CO2 (R01699, EC 1.2.4.1)
- 2-Oxoglutarate + Enzyme N6-(lipoyl)lysine <=> [Dihydrolipoyllysine-residue succinyltransferase] S-succinyldihydrolipoyllysine + CO2 (R01700, EC 1.2.4.2)
- 3-Methyl-2-oxobutanoic acid + Enzyme N6-(lipoyl)lysine <=> [Dihydrolipoyllysine-residue (2-methylpropanoyl)transferase] S-(2-methylpropanoyl)dihydrolipoyllysine + CO2 (R01701, EC 1.2.4.4)
- 4-Methyl-2-oxopentanoate + Enzyme N6-(lipoyl)lysine <=> [Dihydrolipoyllysine-residue (2-methylpropanoyl)transferase] S-(3-methylbutanoyl)dihydrolipoyllysine + CO2 (R01702, EC 1.2.4.4)
- Hexadecanoic acid + 2 Hydrogen peroxide <=> Pentadecanal + CO2 + 3 H2O (R01703, EC 1.11.1.3)
- Prephenate + NAD+ <=> 3-(4-Hydroxyphenyl)pyruvate + CO2 + NADH + H+ (R01728, EC 1.3.1.12)
- Prephenate + NADP+ <=> 3-(4-Hydroxyphenyl)pyruvate + CO2 + NADPH + H+ (R01730, EC 1.3.1.13)
- D-Glycerate + NAD+ + CO2 <=> 2-Hydroxy-3-oxosuccinate + NADH + H+ (R01749, EC 1.1.1.92)
- D-Glycerate + NADP+ + CO2 <=> 2-Hydroxy-3-oxosuccinate + NADPH + H+ (R01750, EC 1.1.1.92)
- (R,R)-Tartaric acid <=> D-Glycerate + CO2 (R01751, EC 4.1.1.73)
- alpha-Oxo-benzeneacetic acid <=> Benzaldehyde + CO2 (R01764, EC 4.1.1.7)
- 4-Aminobenzoate <=> Aniline + CO2 (R01860, EC 4.1.1.24)
- Deoxyuridine + 2-Oxoglutarate + Oxygen <=> Uridine + Succinate + CO2 (R01879, EC 1.14.11.3)
- 3-Dehydro-L-gulonate <=> L-Xylulose + CO2 (R01905, EC 4.1.1.34)
- Oxalyl-CoA <=> Formyl-CoA + CO2 (R01908, EC 4.1.1.8)
- 2-Oxoadipate + CoA + NAD+ <=> Glutaryl-CoA + CO2 + NADH + H+ (R01933, EC 1.2.1.-)
- Homoisocitrate + NAD+ <=> 2-Oxoadipate + CO2 + NADH + H+ (R01934, EC 1.1.1.286, 1.1.1.87)
- Oxaloglutarate <=> 2-Oxoadipate + CO2 (R01936, EC 1.1.1.286, 1.1.1.87)
- 2-Oxoadipate + Enzyme N6-(lipoyl)lysine <=> [Dihydrolipoyllysine-residue succinyltransferase] S-glutaryldihydrolipoyllysine + CO2 (R01940, EC 1.2.4.-)
- Indolepyruvate <=> Indole-3-acetaldehyde + CO2 (R01974, EC 4.1.1.43, 4.1.1.74)
- Phosphatidylserine <=> Phosphatidylethanolamine + CO2 (R02055, EC 4.1.1.65)
- 3,4-Dihydroxy-L-phenylalanine <=> Dopamine + CO2 (R02080, EC 4.1.1.25, 4.1.1.28)
- Taxifolin + 2-Oxoglutarate + Oxygen <=> Quercetin + Succinate + CO2 + H2O (R02160, EC 1.14.20.6)
- N-Carbamoyl-D-amino acid + H2O <=> D-Amino acid + Ammonia + CO2 (R02190, EC 3.5.1.77)
- Stearoyl-CoA + Malonyl-CoA + 2 NADPH + 2 H+ <=> Eicosanoyl-CoA + CO2 + 2 NADP+ + CoA + H2O (R02224)
- cis-Aconitate <=> Itaconate + CO2 (R02243, EC 4.1.1.6)
- 5-Dehydro-4-deoxy-D-glucarate <=> 2,5-Dioxopentanoate + H2O + CO2 (R02279, EC 4.2.1.41)
- Urethane + H2O <=> Ethanol + CO2 + Ammonia (R02359, EC 3.5.1.75)
- 4-Trimethylammoniobutanoate + 2-Oxoglutarate + Oxygen <=> Carnitine + Succinate + CO2 (R02397, EC 1.14.11.1)
- Carnitine <=> 2-Methylcholine + CO2 (R02398, EC 4.1.1.42)
- Allantoate + H2O <=> (S)-Ureidoglycine + Ammonia + CO2 (R02423, EC 3.5.3.9)
- Naringenin + 2-Oxoglutarate + Oxygen <=> Dihydrokaempferol + Succinate + CO2 (R02444, EC 1.14.11.9)
- Naringenin + 2-Oxoglutarate + Oxygen <=> Apigenin + Succinate + CO2 + H2O (R02445, EC 1.14.20.5)
- 3 Malonyl-CoA + Benzoyl-CoA <=> 4 CoA + 2,4,6-Trihydroxybenzophenone + 3 CO2 (R02447, EC 2.3.1.220)
- alpha-Oxo-benzeneacetic acid + CoA + NAD+ <=> Benzoyl-CoA + CO2 + NADH + H+ (R02450, EC 1.2.1.58)
- 3-Sulfino-L-alanine <=> Hypotaurine + CO2 (R02466, EC 4.1.1.15, 4.1.1.29)
- Deoxyuridine + 2-Oxoglutarate + Oxygen <=> Deoxyribonolactone + Uracil + Succinate + CO2 (R02486, EC 1.14.11.10)
- Glutaryl-CoA + FAD <=> FADH2 + Crotonoyl-CoA + CO2 (R02487, EC 1.3.8.6)
- Glutaryl-CoA + Electron-transferring flavoprotein <=> Crotonoyl-CoA + Reduced electron-transferring flavoprotein + CO2 (R02488, EC 1.3.8.6)
- 2,5-Dihydroxybenzoate <=> Hydroquinone + CO2 (R02489, EC 4.1.1.62)
- 3 Malonyl-CoA + Cinnamoyl-CoA <=> 4 CoA + Pinosylvin + 4 CO2 (R02505, EC 2.3.1.146)
- Homogentisate + Oxygen + NADPH <=> Gentisate aldehyde + CO2 + NADP+ + H+ + H2O (R02518, EC 4.1.1.-)
- Homogentisate + Oxygen <=> Gentisate aldehyde + CO2 + H2O (R02520, EC 1.13.12.-)
- 3-(4-Hydroxyphenyl)pyruvate + Oxygen <=> Homogentisate + CO2 (R02521, EC 1.13.11.27)
- N-Benzyloxycarbonylglycine + H2O <=> Benzyl alcohol + CO2 + Glycine (R02551, EC 3.5.1.58)
- N(alpha)-Benzyloxycarbonyl-L-leucine + H2O <=> Benzyl alcohol + CO2 + L-Leucine (R02552, EC 3.5.1.64)
- 4-Aminobenzoate + Oxygen + NADH + H+ <=> 4-Hydroxyaniline + CO2 + NAD+ + H2O (R02561, EC 1.14.13.27)
- 4-Aminobenzoate + Oxygen + NADPH + H+ <=> 4-Hydroxyaniline + CO2 + NADP+ + H2O (R02562, EC 1.14.13.27)
- gamma-Oxalocrotonate <=> 2-Hydroxy-2,4-pentadienoate + CO2 (R02602, EC 4.1.1.77)
- UDP-D-galacturonate <=> UDP-L-arabinose + CO2 (R02636, EC 4.1.1.67)
- 3-Hydroxyanthranilate <=> 2-Aminophenol + CO2 (R02669, EC 4.1.1.-)
- 4-Hydroxyphenylglyoxylate <=> 4-Hydroxybenzaldehyde + CO2 (R02672, EC 4.1.1.7)
- (S)-4-Hydroxymandelate + Oxygen <=> 4-Hydroxybenzaldehyde + Hydrogen peroxide + CO2 (R02673, EC 1.1.3.19)
- 5-Hydroxy-L-tryptophan <=> Serotonin + CO2 (R02701, EC 4.1.1.28)
- 2-Hydroxymuconate semialdehyde + CO2 <=> 3-Carboxy-2-hydroxymuconate semialdehyde (R02763, EC 4.1.1.-)
- Acyl-[acyl-carrier protein] + Malonyl-[acyl-carrier protein] <=> 3-Oxoacyl-[acyl-carrier protein] + CO2 + Acyl-carrier protein (R02768, EC 2.3.1.179, 2.3.1.41)
- Orsellinate <=> Orcinol + CO2 (R02831, EC 4.1.1.58)
- Nicotine + CO2 + H+ <=> 1-Methylpyrrolinium + Nicotinate (R02861)
- (S)-2-Acetolactate <=> (R)-Acetoin + CO2 (R02948, EC 4.1.1.5)
- 4-Coumarate <=> 4-Hydroxystyrene + CO2 (R02952, EC 4.1.1.102)
- N-((R)-Pantothenoyl)-L-cysteine <=> Pantetheine + CO2 (R02972, EC 4.1.1.30)
- Gibberellin A1 + 2-Oxoglutarate + Oxygen <=> Gibberellin A8 + Succinate + CO2 (R03008, EC 1.14.11.13)
- Gibberellin A20 + 2-Oxoglutarate + Oxygen <=> Gibberellin A1 + Succinate + CO2 (R03009, EC 1.14.11.15)
- Formylmethanofuran + 2 Oxidized ferredoxin + H2O <=> Methanofuran + 2 Reduced ferredoxin + CO2 + 2 H+ (R03015, EC 1.2.7.12)
- Glutaconyl-1-CoA <=> Crotonoyl-CoA + CO2 (R03028, EC 1.3.8.6, 7.2.4.5)
- Indole-3-acetate + Oxygen <=> 3-Methyldioxyindole + CO2 (R03092)
- Dihydrokaempferol + 2-Oxoglutarate + Oxygen <=> Kaempferol + Succinate + CO2 + H2O (R03126, EC 1.14.20.6)
- Dihydroxyfumarate <=> 2-Hydroxy-3-oxopropanoate + CO2 (R03127, EC 4.1.1.54)
- Renilla luciferin + Oxygen <=> Oxidized Renilla luciferin + CO2 (R03137, EC 1.13.12.5)
- Pyruvate + Ubiquinone + H2O <=> Acetate + Ubiquinol + CO2 (R03145, EC 1.2.5.1)
- Formate + 2 Ferricytochrome b1 <=> CO2 + 2 Ferrocytochrome b1 + 2 H+ (R03146, EC 1.2.2.1)
- (S)-3-Methyl-2-oxopentanoic acid + CoA + NAD+ <=> (S)-2-Methylbutanoyl-CoA + CO2 + NADH + H+ (R03171, EC 1.2.1.25)
- 5-Guanidino-2-oxopentanoate <=> 4-Guanidinobutanal + CO2 (R03178, EC 4.1.1.75)
- ATP + 7,8-Diaminononanoate + CO2 <=> ADP + Orthophosphate + Dethiobiotin (R03182, EC 6.3.3.3)
- Uroporphyrinogen III <=> Coproporphyrinogen III + 4 CO2 (R03197, EC 4.1.1.37)
- Pimeloyl-CoA + L-Alanine <=> 8-Amino-7-oxononanoate + CoA + CO2 (R03210, EC 2.3.1.47)
- Formate + 2 Ferricytochrome c-553 <=> CO2 + 2 Ferrocytochrome c-553 + H+ (R03215, EC 1.17.2.3)
- Procollagen L-proline + 2-Oxoglutarate + Oxygen <=> Procollagen trans-3-hydroxy-L-proline + Succinate + CO2 (R03218, EC 1.14.11.7)
- Procollagen L-proline + 2-Oxoglutarate + Oxygen <=> Procollagen trans-4-hydroxy-L-proline + Succinate + CO2 (R03219, EC 1.14.11.2)
- Coproporphyrinogen III + Oxygen <=> Protoporphyrinogen IX + 2 CO2 + 2 H2O (R03220, EC 1.3.3.3)
- Gallate <=> 1,2,3-Trihydroxybenzene + CO2 (R03247, EC 4.1.1.59)
- (R)-4'-Phosphopantothenoyl-L-cysteine <=> Pantetheine 4'-phosphate + CO2 (R03269, EC 4.1.1.36)
- 3-(4-Hydroxyphenyl)pyruvate <=> 4-Hydroxyphenylacetaldehyde + CO2 (R03341, EC 4.1.1.80)
- Nicotinate D-ribonucleotide + Diphosphate + CO2 <=> Quinolinate + 5-Phospho-alpha-D-ribose 1-diphosphate (R03348, EC 2.4.2.19)
- Caffeate <=> 3,4-Dihydroxystyrene + CO2 (R03367, EC 4.1.1.102)
- Protein lysine + 2-Oxoglutarate + Oxygen <=> Procollagen 5-hydroxy-L-lysine + Succinate + CO2 (R03376, EC 1.14.11.4)
- Glycine + Lipoylprotein <=> [Protein]-S8-aminomethyldihydrolipoyllysine + CO2 (R03425, EC 1.4.4.2)
- N6,N6,N6-Trimethyl-L-lysine + 2-Oxoglutarate + Oxygen <=> (3S)-3-Hydroxy-N6,N6,N6-trimethyl-L-lysine + Succinate + CO2 (R03451, EC 1.14.11.8)
- 3-Hydroxy-2-methylpyridine-4,5-dicarboxylate <=> 3-Hydroxy-2-methylpyridine-5-carboxylate + CO2 (R03461, EC 4.1.1.51)
- 2-Carboxy-2,5-dihydro-5-oxofuran-2-acetate <=> 2-Oxo-2,3-dihydrofuran-5-acetate + CO2 (R03470, EC 4.1.1.44)
- 1-(2-Carboxyphenylamino)-1-deoxy-D-ribulose 5-phosphate <=> Indoleglycerol phosphate + CO2 + H2O (R03508, EC 4.1.1.48)
- Cyanate + H+ + HCO3- <=> CO2 + Carbamate (R03546, EC 4.2.1.104)
- 6-Methylsalicylate <=> 3-Cresol + CO2 (R03567, EC 4.1.1.52)
- Eriodictyol + 2-Oxoglutarate + Oxygen <=> Luteolin + Succinate + CO2 + H2O (R03590, EC 1.14.20.5)
- Eriodictyol + 2-Oxoglutarate + Oxygen <=> Taxifolin + Succinate + CO2 (R03640, EC 1.14.11.9)
- L-Dopachrome <=> 5,6-Dihydroxyindole + CO2 (R03674)
- Oripavine + 2-Oxoglutarate + Oxygen <=> Morphinone + Formaldehyde + Succinate + CO2 (R03698, EC 1.14.11.31)
- (6S)-Hydroxyhyoscyamine + 2-Oxoglutarate + Oxygen <=> Scopolamine + Succinate + CO2 + H2O (R03737, EC 1.14.20.13)
- Stipitatonate + H2O <=> Stipitatate + CO2 (R03739, EC 4.1.1.60)
- 3-Oxododecanoic acid <=> 2-Undecanone + CO2 (R03747, EC 4.1.1.56)
- Aminoacetone + CO2 <=> L-2-Amino-3-oxobutanoic acid (R03758, EC 1.1.1.381)
- Gibberellin A44 diacid + 2-Oxoglutarate + Oxygen <=> Gibberellin A19 + Succinate + CO2 + H2O (R03806, EC 1.14.11.12)
- Gibberellin A19 + 2 2-Oxoglutarate + 2 Oxygen <=> Gibberellin A20 + 3 CO2 + 2 Succinate + H2O (R03807, EC 1.14.11.12)
- Gibberellin A20 + 2-Oxoglutarate + Oxygen <=> Gibberellin A29 + Succinate + CO2 (R03809, EC 1.14.11.13)
- L-Hyoscyamine + 2-Oxoglutarate + Oxygen <=> (6S)-Hydroxyhyoscyamine + Succinate + CO2 (R03812, EC 1.14.11.11)
- 2,2-Dialkylglycine + Pyruvate <=> Dialkyl ketone + CO2 + L-Alanine (R03854, EC 4.1.1.64)
- (S)-3-Methyl-2-oxopentanoic acid <=> 2-Methylbutanal + CO2 (R03894, EC 4.1.1.72)
- Latia luciferin + Reduced acceptor + 2 Oxygen <=> Oxidized Latia luciferin + hn + Formate + Acceptor + CO2 + H2O (R03907, EC 1.14.99.21)
- (R)-2-Methylmalate + CO2 <=> Parapyruvate + H2O (R03995)
- Aldoxime + CO2 <=> 2-Oxoacid oxime (R04009, EC 1.14.13.-)
- Photinus luciferin + Oxygen + ATP <=> Oxidized Photinus luciferin + hn + AMP + Diphosphate + CO2 (R04036, EC 1.13.12.7)
- 3-Phosphonopyruvate <=> Phosphonoacetaldehyde + CO2 (R04053, EC 4.1.1.82)
- Cypridina luciferin + Oxygen <=> Oxidized Cypridina luciferin + hn + CO2 (R04063, EC 1.13.12.6)
- Peptide L-aspartate + 2-Oxoglutarate + Oxygen <=> Peptide 3-hydroxy-L-aspartate + Succinate + CO2 (R04073, EC 1.14.11.16)
- Watasenia luciferin + Oxygen <=> Oxidized Watasenia luciferin + hn + CO2 (R04078, EC 1.13.12.8)
- 5-Carboxy-2-oxohept-3-enedioate <=> 2-Oxohept-3-enedioate + CO2 (R04133, EC 4.1.1.68)
- 3-Hydroxy-L-glutamate <=> 4-Amino-3-hydroxybutanoate + CO2 (R04135, EC 4.1.1.16)
- 5-Acetamidopentanoate + NADH + H+ + CO2 <=> 6-Acetamido-2-oxohexanoate + NAD+ + H2O (R04142, EC 1.2.4.-)
- 3-Hydroxy-L-kynurenine <=> 3-Hydroxykynurenamine + CO2 (R04172, EC 4.1.1.-)
- N2-Succinyl-L-arginine + 2 H2O <=> N2-Succinyl-L-ornithine + CO2 + 2 Ammonia (R04189, EC 3.5.3.23)
- 1-(5-Phospho-D-ribosyl)-5-amino-4-imidazolecarboxylate <=> Aminoimidazole ribotide + CO2 (R04209, EC 4.1.1.21)
- gamma-Oxalocrotonate + H2O <=> 4-Hydroxy-2-oxopentanoate + CO2 (R04223, EC 4.1.1.-)
- (S)-3-Methyl-2-oxopentanoic acid + Enzyme N6-(lipoyl)lysine <=> [Dihydrolipoyllysine-residue (2-methylpropanoyl)transferase] S-(2-methylbutanoyl)dihydrolipoyllysine + CO2 (R04225, EC 1.2.4.4)
- cis-3,4-Leucopelargonidin + 2-Oxoglutarate + Oxygen <=> Pelargonidin + Succinate + CO2 + 2 H2O (R04276, EC 1.14.20.4)
- 2-Amino-3-carboxymuconate semialdehyde <=> 2-Aminomuconate semialdehyde + CO2 (R04323, EC 4.1.1.45)
- Lathosterol + CO2 + 4 H2O + 3 NADP+ <=> Methostenol + 3 Oxygen + 3 NADPH + 3 H+ (R04328, EC 1.1.1.170, 1.1.1.270)
- Acetyl-[acyl-carrier protein] + Malonyl-[acyl-carrier protein] <=> Acetoacetyl-[acp] + CO2 + Acyl-carrier protein (R04355, EC 2.3.1.179, 2.3.1.41)
- 5-Carboxy-2-oxohept-3-enedioate <=> 2-Hydroxyhepta-2,4-dienedioate + CO2 (R04380, EC 4.1.1.68)
- 2-(Hydroxymethyl)-3-(acetamidomethylene)succinate + 2 H2O <=> Acetate + 2-(Hydroxymethyl)-4-oxobutanoate + Ammonia + CO2 (R04397, EC 3.5.1.66)
- 3beta-Hydroxy-4beta-methyl-5alpha-cholest-7-ene-4alpha-carboxylate + NAD+ <=> 4alpha-Methyl-5alpha-cholest-7-en-3-one + CO2 + NADH + H+ (R04483, EC 1.1.1.170)
- (4R,5S)-4,5,6-Trihydroxy-2,3-dioxohexanoate + H2O <=> L-Xylonate + CO2 (R04515, EC 4.1.1.-)
- (R)-3-Ureidoisobutyrate + H2O <=> (R)-3-Amino-2-methylpropanoate + CO2 + Ammonia (R04666, EC 3.5.1.6)
- 3 Malonyl-CoA + 3-Hydroxybenzoyl-CoA <=> 4 CoA + 2,3',4,6-Tetrahydroxybenzophenone + 3 CO2 (R04709, EC 2.3.1.151)
- Dodecanoyl-[acyl-carrier protein] + Malonyl-[acyl-carrier protein] <=> 3-Oxotetradecanoyl-[acp] + CO2 + Acyl-carrier protein (R04726, EC 2.3.1.179, 2.3.1.41)
- 5-Aminoimidazole + CO2 <=> 5-Amino-4-imidazole carboxylate (R04732, EC 4.1.1.-)
- (4R,5S)-4,5,6-Trihydroxy-2,3-dioxohexanoate + H2O <=> L-Lyxonate + CO2 (R04784, EC 4.1.1.-)
- 5-Ureido-4-imidazole carboxylate + H2O <=> 5-Amino-4-imidazole carboxylate + Ammonia + CO2 (R04857, EC 3.5.3.-)
- Imidazol-5-yl-pyruvate <=> Imidazole-4-acetaldehyde + CO2 (R04874)
- 5,6-Dihydroxyindole + CO2 <=> 2-Carboxy-2,3-dihydro-5,6-dihydroxyindole (R04885, EC 4.1.1.-)
- 5-Hydroxykynurenamine + CO2 <=> 5-Hydroxykynurenine (R04909, EC 4.1.1.28)
- 5-(2'-Formylethyl)-4,6-dihydroxypicolinate + CO2 <=> 5-(3'-Carboxy-3'-oxopropyl)-4,6-dihydroxypicolinate (R04918)
- Butyryl-[acp] + Malonyl-[acyl-carrier protein] <=> 3-Oxohexanoyl-[acp] + CO2 + Acyl-carrier protein (R04952, EC 2.3.1.179, 2.3.1.41)
- Hexanoyl-[acp] + Malonyl-[acyl-carrier protein] <=> 3-Oxooctanoyl-[acp] + CO2 + Acyl-carrier protein (R04957, EC 2.3.1.179, 2.3.1.41)
- Octanoyl-[acp] + Malonyl-[acyl-carrier protein] <=> 3-Oxodecanoyl-[acp] + CO2 + Acyl-carrier protein (R04960, EC 2.3.1.179, 2.3.1.41)
- Decanoyl-[acp] + Malonyl-[acyl-carrier protein] <=> 3-Oxododecanoyl-[acp] + CO2 + Acyl-carrier protein (R04963, EC 2.3.1.179, 2.3.1.41)
- Tetradecanoyl-[acp] + Malonyl-[acyl-carrier protein] <=> 3-Oxohexadecanoyl-[acp] + CO2 + Acyl-carrier protein (R04968, EC 2.3.1.179, 2.3.1.41)
- Uroporphyrinogen I <=> Coproporphyrinogen I + 4 CO2 (R04972, EC 4.1.1.37)
- 2-Polyprenylphenol + CO2 <=> 4-Hydroxy-3-polyprenylbenzoate (R04985, EC 4.1.1.98)
- 3-Octaprenyl-4-hydroxybenzoate <=> 2-Octaprenylphenol + CO2 (R04986, EC 4.1.1.98)
- Cyanidin + Succinate + CO2 + 2 H2O <=> Leucocyanidin + 2-Oxoglutarate + Oxygen + H+ (R05036, EC 1.14.20.4)
- Delphinidin + Succinate + CO2 + 2 H2O <=> Leucodelphinidin + 2-Oxoglutarate + Oxygen + H+ (R05037, EC 1.14.20.4)
- Pentahydroxyflavanone + 2-Oxoglutarate + Oxygen <=> Dihydromyricetin + Succinate + CO2 (R05039, EC 1.14.11.9)
- 4-Hydroxy-L-threonine <=> 3-Aminopropane-1,2-diol + CO2 (R05087, EC 4.1.1.-)
- Gibberellin A53 + 2-Oxoglutarate + Oxygen <=> Gibberellin A44 diacid + Succinate + CO2 (R05097, EC 1.14.11.12)
- Thebaine + 2-Oxoglutarate + Oxygen <=> Neopinone + Formaldehyde + Succinate + CO2 (R05126, EC 1.14.11.31)
- Thebaine + 2-Oxoglutarate + Oxygen <=> Oripavine + Formaldehyde + Succinate + CO2 (R05127, EC 1.14.11.32)
- Anabasine + CO2 <=> Piperideine + Nicotinate (R05128)
- Piperideine + Acetoacetyl-CoA + H2O <=> Pelletierine + CoA + CO2 (R05129)
- Gla protein + Vitamin K1 epoxide + H2O <=> Gla protein precursor + Phylloquinol + CO2 + Oxygen (R05144, EC 4.1.1.90)
- 2 S-Adenosyl-L-methionine + Precorrin 6Y <=> 2 S-Adenosyl-L-homocysteine + Precorrin 8X + CO2 (R05149, EC 2.1.1.132)
- 1-Carboxyvinyl carboxyphosphonate <=> 3-(Hydrohydroxyphosphoryl)pyruvate + CO2 (R05165, EC 2.7.8.23)
- Methylenediurea + 2 H2O <=> N-(Hydroxymethyl)urea + CO2 + 2 Ammonia (R05169, EC 3.5.3.21)
- N-(Carboxyaminomethyl)urea <=> N-(Aminomethyl)urea + CO2 (R05171, EC 3.5.1.141, 3.5.3.21)
- 2-Aryl-2-methylmalonate <=> 2-Arylpropionate + CO2 (R05173, EC 4.1.1.76)
- Acetyl-CoA + n Malonyl-CoA + 2n NADPH + 2n H+ <=> Long-chain fatty acid + n CO2 + 2n NADP+ + (n+1) CoA + n H2O (R05188, EC 2.3.1.85)
- Acyl-CoA + n Methylmalonyl-CoA + 2n NADPH + 2n H+ + Acyl-carrier protein <=> Multi-methyl-branched acyl-[acp] + (n+1) CoA + n CO2 + 2n NADP+ + n H2O (R05189, EC 2.3.1.111, 2.3.1.252)
- Acetyl-CoA + n Malonyl-CoA + 2n NADPH + 4n H+ <=> Long-chain acyl-CoA + n CoA + n CO2 + 2n NADP+ + n H2O (R05190, EC 2.3.1.86)
- Deacetylcephalosporin C + H2O + 2 Succinate + 2 CO2 <=> Penicillin N + 2 2-Oxoglutarate + 2 Oxygen (R05228)
- Deacetylcephalosporin C + Succinate + CO2 <=> Deacetoxycephalosporin C + 2-Oxoglutarate + Oxygen (R05229, EC 1.14.11.26)
- cis-1,2-Dihydroxy-4-methylcyclohexa-3,5-diene-1-carboxylate + NAD+ <=> 4-Methylcatechol + CO2 + NADH + H+ (R05292, EC 1.3.1.67)
- cis-1,2-Dihydroxy-4-methylcyclohexa-3,5-diene-1-carboxylate + NADP+ <=> 4-Methylcatechol + CO2 + NADPH + H+ (R05293, EC 1.3.1.67)
- Penicillin N + 2-Oxoglutarate + Oxygen <=> Deacetoxycephalosporin C + Succinate + CO2 + H2O (R05301, EC 1.14.20.1)
- O-Carbamoyl-deacetylcephalosporin C + 2-Oxoglutarate + Oxygen <=> 7a-Hydroxy-O-carbamoyl-deacetylcephalosporin C + Succinate + CO2 (R05302)
- 1,6-Dihydroxy-5-methylcyclohexa-2,4-dienecarboxylate + NAD+ <=> 2,3-Dihydroxytoluene + CO2 + NADH + H+ (R05309, EC 1.3.1.-)
- 1,2-Dihydroxy-6-methylcyclohexa-3,5-dienecarboxylate + NAD+ <=> 2,3-Dihydroxytoluene + NADH + CO2 + H+ (R05314, EC 1.3.1.68)
- Taurine + 2-Oxoglutarate + Oxygen <=> Sulfite + Aminoacetaldehyde + Succinate + CO2 (R05320, EC 1.14.11.17)
- 3-Methylbutanoyl-CoA + 3 Malonyl-CoA <=> 4 CoA + 3 CO2 + Phlorisovalerophenone (R05331, EC 2.3.1.156)
- 4-Chloroacetophenone <=> 4-Chlorobenzaldehyde + CO2 (R05344)
- Methylmalonyl-CoA <=> Propanoyl-CoA + CO2 (R05373, EC 4.1.1.9)
- 2-Oxo-5-methyl-cis-muconate <=> 2-Hydroxy-cis-hex-2,4-dienoate + CO2 (R05374, EC 4.1.1.77)
- 4-Hydroxyphthalate <=> 3-Hydroxybenzoate + CO2 (R05375, EC 4.1.1.55)
- Bis(4'-chlorophenyl)methane + CO2 <=> Bis(4'-chlorophenyl)acetate (R05376, EC 4.1.1.-)
- 2-Hydroxy-3-carboxy-6-oxo-7-methylocta-2,4-dienoate <=> 2-Hydroxy-6-oxo-7-methylocta-2,4-dienoate + CO2 (R05377, EC 4.1.1.-)
- 3-Chloro-cis,cis-muconate <=> Protoanemonin + Hydrochloric acid + CO2 (R05390, EC 5.5.1.1)
- 2,4-Dichlorophenoxyacetate + 2-Oxoglutarate + Oxygen <=> 2,4-Dichlorophenol + Glyoxylate + Succinate + CO2 (R05419, EC 1.14.11.-)
- Deoxyguanidinoproclavaminic acid + 2-Oxoglutarate + Oxygen <=> Guanidinoproclavaminic acid + Succinate + CO2 (R05466, EC 1.14.11.21)
- Proclavaminic acid + Oxygen + 2-Oxoglutarate <=> Dihydroclavaminic acid + CO2 + Succinate + H2O (R05468, EC 1.14.11.21)
- Dihydroclavaminic acid + Oxygen + 2-Oxoglutarate <=> Clavaminic acid + Succinate + CO2 + H2O (R05469, EC 1.14.11.21)
- 4-Chlorophenoxyacetate + 2-Oxoglutarate + Oxygen <=> 4-Chlorophenol + Glyoxylate + Succinate + CO2 (R05493, EC 1.14.11.-)
- CO2 <=> 3-Isochromanone (R05539)
- 2 Indanone + 2 CO2 <=> 2 2-Formyl-1-indanone + Oxygen (R05540)
- 1-Formyl-2-indanone + H2O <=> 2-Indanone + CO2 + 2 H+ + 2 e- (R05545)
- 2-Amino-5-oxocyclohex-1-enecarbonyl-CoA + 2 H2O <=> 1,4-Cyclohexanedione + Ammonia + CO2 + CoA (R05546)
- Phenolic phosphate + CO2 + H2O <=> 4-Hydroxybenzoate + Orthophosphate (R05603, EC 4.1.1.123, 6.4.1.-)
- 1-Hydroxy-2-naphthoate + NADH + H+ + Oxygen <=> Naphthalene-1,2-diol + CO2 + NAD+ + H2O (R05632, EC 1.14.13.1, 1.14.13.135)
- Pyruvate + D-Glyceraldehyde 3-phosphate <=> 1-Deoxy-D-xylulose 5-phosphate + CO2 (R05636, EC 2.2.1.7)
